UGT2B15 (UDP-glucuronosyltransferase 2B15, P54855), Homo sapiens
============================================================

Lipid metabolism enzyme curated in SwissLipids (SLP:000001709). Curated reactions: 2.

1. 1 UDP-alpha-D-glucuronate + 1 17alpha-estradiol => 1 H+ + 1 17alpha-estradiol 3-O-(beta-D-glucuronate) + 1 UDP (RHEA:52869)
2. 1 17beta-hydroxy-5alpha-androstan-3-one + 1 UDP-alpha-D-glucuronate => 1 H+ + 1 UDP + 1 5alpha-dihydrotestosterone 17-O-(beta-D-glucuronate) (RHEA:53001)